Type: protein
Organism: Homo sapiens

Curated causal relations that act on it:
SRP54 (Signal recognition particle subunit SRP54) up-regulates the activity of [this protein] by binding.
  Evidence (PMID 30649417; in vitro): The multi-domain SRP GTPase SRP54 recognizes the signal with its M domain and establishes the targeting complex consisting of its NG domain bound to the homologous NG domain of the SRP receptor SRα at a proximal ribosome binding site.

Regulated entity: SRPRA
Identifier: P08240
Protein name: Signal recognition particle receptor subunit alpha